Pathway figure: Map illustrating the predominantly disturbed pathways and the biochemical linkages among these metabolites in the Uox-KO mice
Paper: Multiple Reaction Monitoring (MRM)-Based Targeted Kidney Metabolite Profiling of a Mouse Model of Hyperuricemia. Hailong Li, et al. Metabolites. 2026 Jun;16(6). PMC13304198, F7

Caption: Map illustrating the predominantly disturbed pathways and the biochemical linkages among these metabolites in the Uox-KO mice. (A) The disturbed pathways involve purine metabolism, and amino acid biosynthesis and metabolism. AMP: adenosine 5′-monophosphate; ATP: adenosine 5′-triphosphate; dATP: deoxyadenosine 5′-triphosphate; dGDP: 2′-Deoxyguanosine 5′-diphosphate; dGMP: 2′-Deoxyguanosine 5′-monophosphate; GDP: guanosine 5′-diphosphate; GMP: guanosine 5′-phosphate; HYA: hypoxanthine; IMP: inosine monophosphate; PEP: phosphoenolpyruvate; PRPP: 5-Phosphoribosyl 1-pyrophosphate; XMP: xanthosine 5′-phosphate. (B) The disturbed pathways involving glycerophospholipid metabolism. (C) The disturbed pathways involving serotonergic synapse. DHET: dihydroxyeicosatrienoic acids; EET: epoxyeicosatrienoic acids. The metabolites marked in red font indicate increased levels in the Uox-KO mice compared with that of the controls, while the metabolites marked in blue font indicate decreased levels in the Uox-KO mice compared with that of the controls. Solid black arrows denote metabolic connections between metabolites
